MNXR155463: D Amino acid dehydrogenase arg D

Reaction: 5-guanidino-2-oxopentanoate + FADH2 + 2 H(+) + NH4(+) = FAD + D-arginine + H2O
Mass and charge balanced.

The same reaction in each source database:
- BiGG DAAD2 (D Amino acid dehydrogenase arg D): Flavin adenine dinucleotide reduced + Ammonium + 2-Oxoarginine = Flavin adenine dinucleotide oxidized + H2O H2O + D-Arginine
